MID1IP1 (Homo sapiens): relations recorded in Comparative Toxicogenomics Database
This database curates links between chemicals and genes. Its gene-to-gene pairs are inferred by rule, often only because both genes are linked to the same chemical, so the cited papers may not show a direct effect.

MID1IP1 has its expression controlled by MID1IP1-AS1 [PMID 33656867]; NOG [PMID 27188386]; PPARA [PMID 19710929].
MID1IP1 is affected by 2,3,7,8-tetrachlorodibenzodioxine [PMID 19770486, 19933214, 20106945, 21215274, 21632981, 26290441 and 1 more]; 2-palmitoylglycerol [PMID 37199045]; 3,3',4,4',5-pentachlorobiphenyl [PMID 23146750]; 4,4'-sulfonyldiphenol [PMID 34186270]; Arsenic [PMID 25304211]; Bisphenol B [PMID 34186270]; Rosiglitazone [PMID 25572481]; aflatoxin B1 [PMID 19770486, 27153756]; all-trans-retinoic acid [PMID 20530235, 33167477]; atrazine [PMID 22378314]; benzo[a]pyrene [PMID 19770486, 21715664, 21839799, 22228805, 27901495, 31255691 and 1 more]; benzo[a]pyrene diol epoxide I [PMID 20018196, 20382639]; bisphenol A [PMID 25047013, 25181051, 32145629, 34186270]; bisphenol F [PMID 34186270]; cisplatin [PMID 27392435, 27594783]; cyclosporin A [PMID 20106945, 25562108, 27989131]; dibenzo[a,l]pyrene [PMID 31255691]; dorsomorphin [PMID 27188386]; entinostat [PMID 26272509, 27188386]; ethyl methanesulfonate [PMID 23649840]; methotrexate [PMID 17379860]; methyl methanesulfonate [PMID 23649840]; panobinostat [PMID 26272509, 27188386]; pirinixic acid [PMID 19710929]; trichostatin A [PMID 24935251, 26272509, 27188386, 28542535].
MID1IP1 is affected by tunicamycin [PMID 29453283]; valproic acid [PMID 17292431, 17963808, 22083351, 23179753, 24383497, 25979313 and 3 more]; vorinostat [PMID 26272509, 27188386].